Selenocysteinyl-tRNA(Sec) biosynthesis in Metallosphaera sedula (strain ATCC 51363 / DSM 5348 / JCM 9185 / NBRC 15509 / TH2)

Class: Aminoacyl-tRNA biosynthesis

Sub-pathway: L-seryl-tRNA(Sec) from L-serine and tRNA(Sec)
Step 1 of 1: Serine--tRNA ligase, gene serS (Msed_1952), UniProt A4YI40, EC 6.1.1.11
  tRNA(Ser) + L-serine + ATP = L-seryl-tRNA(Ser) + AMP + diphosphate + H(+) [RHEA:12292]
  tRNA(Sec) + L-serine + ATP = L-seryl-tRNA(Sec) + AMP + diphosphate + H(+) [RHEA:42580]
  Location: Cytoplasm
  Function: Catalyzes the attachment of serine to tRNA(Ser). Is also able to aminoacylate tRNA(Sec) with serine, to form the misacylated tRNA L-seryl-tRNA(Sec), which will be further converted into selenocysteinyl-tRNA(Sec).
  Evidence for the pathway: by sequence model
